iECO103_1326: Tryptophan metabolism
Organism: Escherichia coli O103:H2 str. 12009
1 reaction and 1 gene.

1. Tryptophan transaminase (TRPTA), EC 2.6.1.27
   2-Oxoglutarate + L-Tryptophan <-> L-Glutamate + Indolepyruvate C11H8NO3  (cytosol)
   Genes: tyrB